Pathway figure: The broad-ranging effects of hypoxia in promoting tumorigenesis in glioma, and protection from immediate ill effects of re-oxygenation
Paper: Metabolic Reprogramming in Glioma. Marie Strickland, et al. Front Cell Dev Biol. 2017;5:43. PMC5405080, F13

Caption: The broad-ranging effects of hypoxia in promoting tumorigenesis in glioma, and protection from immediate ill effects of re-oxygenation. Acute periods of hypoxia result in the up-regulation of many glycolytic genes resulting in the release of lactate and an acidic microenvironment, which is conducive for localized invasion. Hypoxia is also accompanied by mitochondrial dysfunction as a result of this metabolic adaptation, resulting in excess accumulation of ROS and apoptosis. Under conditions of moderate hypoxia, GBM cells downregulate fatty acid, and cholesterol biosynthesis pathways and primarily rely on increased fatty acid uptake to meet their nutrient requirements, through upregulation of fatty acid binding proteins particularly FABP7, resulting in the formation of lipid droplets in a time- and oxygen-dependent manner (Bensaad et al., ). Restricted oxygen availability and nutrient deprivation are often accompanied by poor vascularisation, causing extensive increases in apoptosis (Lewis et al., ). However, under these conditions some glioma cells have been shown to upregulate sterol regulatory element-binding protein (SREBP) to maintain fatty acid and cholesterol metabolism by disrupting the mevalonate pathway (Lewis et al., ). The accumulation of lipids in GBM helps to maintain viability upon re-oxygenation after angiogenesis, providing an alternative source for ATP production and protecting against ROS accumulation (Bensaad et al., ).
